Proposed model for the inhibition of Notch1 signaling pathway by Fe65
Dual Regulation of Notch1 Signaling Pathway by Adaptor Protein Fe65. Mi-Yeon Kim, et al. J Biol Chem. 2012 Feb 10;287(7):4690-4701. PMC3281649, F9

Proposed model for the inhibition of Notch1 signaling pathway by Fe65. Fe65 suppresses Notch1 signaling via an acceleration of the degradation of NEXT in the cytoplasm. Notch1 is capable of forming a trimeric complex with Itch and Fe65. Fe65 enhanced the protein degradation of NEXT via the Itch-dependent proteasomal pathway. Additionally, Fe65 suppresses Notch1 transcriptional activity via the dissociation of the Notch1-IC-RBP-Jk complex in the nucleus.

Candidate Homo sapiens genes, from OCR of the figure and alias matching: NOTCH1, ITCH, HES1, HES5
Candidate Mus musculus genes, from OCR of the figure and alias matching: Notch1, Itch, Hes1, Hes5
